ARSB (HGNC:714)
GO-CAM causal activity model. Organism: Homo sapiens.
Gene products: ARSB

Activities:
1. N-acetylgalactosamine-4-sulfatase activity, enabled by ARSB [PMID 18285341]
   part of: chondroitin sulfate proteoglycan catabolic process [PMID 18285341]